MNXR181838: aldehyde dehydrogenase [NAD(P)+]

Reaction: NADH (MNXM10) + octacosanoic acid (MNXM62506) = 5-octacosenal (MNXM38275) + NAD(+) (MNXM8) + H2O (WATER)
Not balanced or not checked.
Compounds:
- NADH (MNXM10; chebi:57945), C21H27N7O14P2, charge -2, SMILES NC(=O)C1=CN([C@@H]2O[C@H](COP(=O)([O-])OP(=O)([O-])OC[C@H]3O[C@@H](N4C=NC5=C4N=CN=C5N)[C@H](O)[C@@H]3O)[C@@H](O)[C@H]2O)C=CC1
- octacosanoic acid (MNXM62506; chebi:31001), C28H56O2, charge 0, SMILES CCCCCCCCCCCCCCCCCCCCCCCCCCCC(=O)O
- 5-octacosenal (MNXM38275; metacycM:CPD-7913), C28H54O, charge 0, SMILES CCCCCCCCCCCCCCCCCCCCCC/C=C/CCCC=O
- NAD(+) (MNXM8; chebi:57540), C21H26N7O14P2, charge -1, SMILES NC(=O)C1=CC=C[N+]([C@@H]2O[C@H](COP(=O)([O-])OP(=O)([O-])OC[C@H]3O[C@@H](N4C=NC5=C4N=CN=C5N)[C@H](O)[C@@H]3O)[C@@H](O)[C@H]2O)=C1
- H2O (WATER; mnx:WATER), H2O, charge 0, SMILES [H]O[H]
EC numbers: 1.2.1.5 (aldehyde dehydrogenase [NAD(P)(+)])

The same reaction in each source database:
- ModelSEED rxn36524 (aldehyde dehydrogenase [NAD(P)+]; ALDEHYDE-DEHYDROGENASE-NADORNOP+-RXN.c.metaexp.CPD-7833_CPD-7913_NAD_NADH; ALDH; aldehyde:NAD(P)+ oxidoreductase): H2O + NAD + 5-octacosenal = NADH + montanate
